A KEGG ortholog group

[Functional classification]
  KEGG Orthology (KO) > Not Included in Pathway or Brite > Unclassified: metabolism > Enzymes with EC numbers
  Enzymes > 1. Oxidoreductases > 1.13  Acting on single donors with incorporation of molecular oxygen (oxygenases) > 1.13.11  With incorporation of two atoms of oxygen > 1.13.11.71  carotenoid-9',10'-cleaving dioxygenase

The ortholog described above: beta,beta-carotene 9',10'-dioxygenase
KEGG ortholog K10252
Symbol: BCDO2
EC: 1.13.11.71

[Genes in model organisms]
  Homo sapiens (human): BCO2
  Mus musculus (house mouse): Bco2
  Rattus norvegicus (rat): Bco2
  Danio rerio (zebrafish): bco2b, bco2a, bco2l

[References]
  Kiefer C et al. Identification and characterization of a mammalian enzyme catalyzing the asymmetric oxidative cleavage of provitamin A. J Biol Chem 276:14110-6 (2001) doi:10.1074/jbc.M011510200
  Lindqvist A et al. Cell type-specific expression of beta-carotene 9',10'-monooxygenase in human tissues. J Histochem Cytochem 53:1403-12 (2005) doi:10.1369/jhc.5A6705.2005
